BioModels BIOMD0000000252: Hunziker2010_p53_StressSpecificResponse

Organism: Eukaryota
Publication: PMID 20624280
Annotated as: GO:0006950, KEGG map04115, Reactome REACT_309, GO:0001666, GO:0030330, DOID:2835

This a model from the article:
Stress-specific response of the p53-Mdm2 feedback loop
Alexander Hunziker, Mogens H Jensen and Sandeep Krishna BMC Systems Biology 2010, Jul 12;4(1):94 20624280,
Abstract:
ABSTRACT: BACKGROUND: The p53 signalling pathway has hundreds of inputs and outputs. It can trigger cellular senescence, cell-cycle arrest and apoptosis in response to diverse stress conditions, including DNA damage, hypoxia and nutrient deprivation. Signals from all these inputs are channeled through a single node, the transcription factor p53. Yet, the pathway is flexible enough to produce different downstream gene expression patterns in response to different stresses. RESULTS: We construct a mathematical model of the negative feedback loop involving p53 and its inhibitor, Mdm2, at the core of this pathway, and use it to examine the effect of different stresses that trigger p53. In response to DNA damage, hypoxia, etc., the model exhibits a wide variety of specific output behaviour -- steady states with low or high levels of p53 and Mdm2, as well as spiky oscillations with low or high average p53 levels. CONCLUSIONS: We show that even a simple negative feedback loop is capable of exhibiting the kind of flexible stress-specific response observed in the p53 system. Further, our model provides a framework for predicting the differences in p53 response to different stresses and single nucleotide polymorphisms.
The parameters of the model corresponds to the resting state, with delta = 11hr-1, gamma = 0.2hr-1, kt = 0.03nM-1hr-1 and kf = 5000nM-1hr-1.
To simulate different stress conditions as in figure 2A (also look at the curation figure of this model) of the reference publication, the above parameter should be changed. The parameter values corresponding to different stress conditions are shown in the following table.
Stress Condition/Parameter delta gamma
kt
kf
Nutlin 11hr-1
0.2hr-1
0.03nM-1hr-1
500nM-1hr-1
Oncogene 2hr-1 0.2hr-1 0.03nM-1hr-1 5000nM-1hr-1
DNA damage 2hr-1 0.5hr-1 0.03nM-1hr-1 2500nM-1hr-1
Hypoxia 2hr-1 0.2hr-1 0.01nM-1hr-1 5000nM-1hr-1

Compartments: cell (size 1)

Species
- p: initial 1; fixed; Ensembl ENSG00000141510; UniProt P04637 TP53
- mm: initial 1; fixed; CHEBI:33699; KEGG C00046
- m: initial 1; fixed; Ensembl ENSG00000135679; UniProt Q00987 MDM2
- pm: initial 1; fixed; UniProt P04637 TP53; UniProt Q00987 MDM2

Rules and equations
- d(p)/dt = S - k_f * p * m - alpha * p + (k_b + gamma) * pm
- d(mm)/dt = k_t * p^2 - beta * mm
- d(m)/dt = k_tl * mm - k_f * p * m + (k_b + delta) * pm - gamma * m
- d(pm)/dt = k_f * p * m - (k_b + delta) * pm - gamma * pm

Parameters
S = 1000; alpha = 0.1; k_t = 0.03; k_tl = 1.4; k_b = 7200; k_f = 5000; beta = 0.6; gamma = 0.2; delta = 11